# FadP regulon

Organism: Burkholderia pseudomallei K96243
Source: RegPrecise 3
Regulator type: Transcription factor
Size: 19 genes in 7 operons
Method: comparative genomics reconstruction; positions are relative to the first gene's start codon

Regulated operons:
- fadD1. Site: TAGCACGACCATTCGA at -39 (score 5.3). Genes: fadD1 (BPSL3037): Long-chain-fatty-acid--CoA ligase (EC 6.2.1.3).
- fadP-acdH-acdB-acdA-echH. Site: TAGTACGGCCGTTCGA at -52 (score 5.3). Genes: fadP (BPSL0647): Predicted transcriptional regulator for fatty acid degradation FadP, TetR family; acdH (BPSL0648): Acyl-CoA dehydrogenase (EC 1.3.99.3); acdB (BPSL0649): Enoyl-CoA hydratase (EC 4.2.1.17) / 3,2-trans-enoyl-CoA isomerase (EC 5.3.3.8) / 3-hydroxyacyl-CoA dehydrogenase (EC 1.1.1.35); acdA (BPSL0650): 3-ketoacyl-CoA thiolase (EC 2.3.1.16) @ Acetyl-CoA acetyltransferase (EC 2.3.1.9); echH (BPSL0651): Enoyl-CoA hydratase (EC 4.2.1.17).
- etfB-etfA-acdH2. Site: TAGAACGACCGTTCGC at -147 (score 5.6). Genes: etfB (BPSL2500): Electron transfer flavoprotein, beta subunit; etfA (BPSL2499): Electron transfer flavoprotein, alpha subunit; acdH2 (BPSL2498): Acyl-CoA dehydrogenase (EC 1.3.99.3).
- fadB-pncA-fadA. Site: TTGAACGACCGTTCTT at -148 (score 5.4). Genes: fadB (BPSL1424): Enoyl-CoA hydratase (EC 4.2.1.17) / Delta(3)-cis-delta(2)-trans-enoyl-CoA isomerase (EC 5.3.3.8) / 3-hydroxyacyl-CoA dehydrogenase (EC 1.1.1.35) / 3-hydroxybutyryl-CoA epimerase (EC 5.1.2.3); pncA (BPSL1425): Nicotinamidase (EC 3.5.1.19); fadA (BPSL1426): 3-ketoacyl-CoA thiolase (EC 2.3.1.16).
- nppD. Site: TGGCACGACCGTTCGT at -154 (score 5.2). Genes: nppD (BPSL0328): 2-nitropropane dioxygenase NPD.
- etfD. Site: TAGAACGATCGTGCTA at -104 (score 5.7). Genes: etfD (BPSL1961): Electron transfer flavoprotein-ubiquinone oxidoreductase (EC 1.5.5.1).
- BPSL1227-acdQ-acdP-maoC-echI. Site: TAGCACGGTCGTTCAA at -60 (score 5.4). Genes: BPSL1227: Conserved hypothetical protein DUF1178; acdQ (BPSL1228): Acyl-CoA dehydrogenase domain protein; acdP (BPSL1229): acyl-CoA dehydrogenase domain-containing protein; maoC (BPSL1230): Putative (R)-specific enoyl-CoA hydratase, MaoC- like; echI (BPSL1231): MaoC domain protein dehydratase.

Biological process: Fatty acid degradation
Regulator family: TetR
Regulator locus tag: BPSL0647
Regulog: FadP - Burkholderia
